# NEK11 (NIMA related kinase 11)

Organism: Homo sapiens
Source: PhosphoSitePlus kinase-substrate dataset
Notation: residue and position, then seven residues on each side, with modifiable residues in lower case

Substrates (2):
- BLM (BLM RecQ like helicase): S338 kEDVLSTskDLLskP in BLM_N (in vivo and in vitro)
- CDC25A (cell division cycle 25A): S82 GssEstDsGFCLDsP (in vivo and in vitro); S88 DsGFCLDsPGPLDSK in M-inducer_phosp (in vivo and in vitro); S79 QRMGssEstDsGFCL (in vitro)
